# Mitotic chromosome
Organism: Homo sapiens
Source: HPA subcellular, additional location

Members (26):
1. ACTL6B, CAPG, CENPH, DDX56, DYRK1B, EBNA1BP2, ELL3, EMX1, ETV4, FAM131A, FTSJ3, LLPH, MAGIX, MED26, MPHOSPH10, MYCL, NCL, NIFK, NOL8, PIN4, SAMD1, SELENOO, SETD7, TP53TG5, UTP6, XNDC1N